TMSB10
Organism: Homo sapiens
Identifier: P63313
Protein name: Thymosin beta-10

Regulation collected from pathway and interaction resources:
AR (Androgen receptor) regulates transcription of TMSB10 [HTRIdb, JASPAR, RegNetwork, TRED, DoRothEA confidence C; PMID 20610535]
FOXP3 (Forkhead box protein P3) regulates transcription of TMSB10 [HTRIdb; PMID 20554955]
HIF1A (Hypoxia-inducible factor 1-alpha) regulates transcription of TMSB10 [HTRIdb; PMID 19828020]
Binding partners, no direction known: ALAS1 [HuRI, InnateDB, IntAct; PMID 25416956, 32296183]

Intercellular roles and location: intracellular